Regulated entity: USP15
Type: protein
Organism: Homo sapiens
Identifier: Q9Y4E8
Protein name: Ubiquitin carboxyl-terminal hydrolase 15

Curated causal relations that act on it:
- BRAP (BRCA1-associated protein) destabilizes USP15 by ubiquitination.
  Evidence (PMID 23105109; Homo sapiens, HEK-293 cell): Here we report on a novel interaction between the E3 ligase BRAP (also referred to as IMP), a negative regulator of the MAPK scaffold protein KSR, and two closely related deubiquitylases, USP15 and USP4. USP15 as well as USP4 oppose the autoubiquitylation of BRAP, whereas BRAP promotes the ubiquitylation of USP15.